DNA-Adjacent-Pyrimidines (cpd26888) in ModelSEED biochemistry

formula C18H18N4O18P3R4, charge -3; SMILES *OP(=O)([O-])OC[C@H]1O[C@@H](n2cc(*)c(=O)[nH]c2=O)C[C@@H]1OP(=O)([O-])OC[C@H]1O[C@@H](n2cc(*)c(=O)[nH]c2=O)C[C@@H]1OP(=O)([O-])O*

Synonyms: 2 pyrimidine residues (in DNA); a DNA pair of adjacent pyrimidines; two adjacent pyrimidine nucleosides in DNA

MetaCyc DNA-Adjacent-Pyrimidines

Formed in:
- DNA-Cyclobuta-Dipyrimidines <=> DNA-Adjacent-Pyrimidines (rxn19460, EC 4.1.99.3)
- (6-4) photoproduct (in DNA) <=> DNA-Adjacent-Pyrimidines (rxn21110, EC 4.1.99.13)
- hn + (6-4) photoproduct (in DNA) <=> DNA-Adjacent-Pyrimidines (rxn41033, EC 4.1.99.13)
- hn + Adjacent-pyrimidine-dimer-in-DNA <=> DNA-Adjacent-Pyrimidines (rxn46072)